Caption: A schematic diagram showing the proposed mechanisms involved in transferring PUFAs from PC into TAG. The Kennedy pathway for TAG synthesis is indicated by white arrows, and acyl transfer reactions are shown in dashed lines. The transfer of PUFAs from PC into TAG catalyzed by coupled reactions of the LPCAT-catalyzed reverse reaction and the DGAT-catalyzed reaction is highlighted in black bold. ACS, acyl-CoA synthetase; ER, endoplasmic reticulum; FAX1, fatty acid export 1; FFA, free fatty acid; G3P, glycerol-3-phosphate; GPAT, acyl-CoA:glycerol-3-phosphate acyltransferase; LPA, lysophosphatidic acid; LPAAT, acyl-CoA:lysophosphatidic acid acyltransferase; PAP, phosphatidic acid phosphatase; PDCT, phosphatidylcholine:diacylglycerol cholinephosphotransferase; PLC, phospholipase C; PLD, phospholipase D.
Paper: In Vivo and in Vitro Evidence for Biochemical Coupling of Reactions Catalyzed by Lysophosphatidylcholine Acyltransferase and Diacylglycerol Acyltransferase. Xue Pan, et al. J Biol Chem. 2015 Jul 17;290(29):18068-18078. PMC4505052, FIGURE 1
Pathway figure: Schematic diagram showing the proposed mechanisms involved in transferring PUFAs from PC into TAG
